Lefty1
Organism: Mus musculus
Protein name: Left-right determination factor 1

Receptors in cell-cell communication lists:
Acvr2a (Activin receptor type-2A): listed by CellTalkDB, ConnectomeDB2025, LIANA mouse consensus, NicheNet v1, OmniPath ligrecextra; predicted; PMID 11952836, 32196115
Acvr2b (Activin receptor type-2B): listed by CellTalkDB, ConnectomeDB2025, LIANA mouse consensus, NicheNet v1, OmniPath ligrecextra; predicted; stimulation; PMID 11952836, 32196115
Acvr1b (Activin receptor type-1B): listed by CellTalkDB, LIANA mouse consensus, NicheNet v1, OmniPath ligrecextra; predicted; PMID 11952836, 32196115
Acvr1 (Activin receptor type-1): listed by CellTalkDB; PMID 15531373
Acvr1c (Activin receptor type-1C): listed by NicheNet v1; predicted
Bmp15 (Bone morphogenetic protein 15): listed by OmniPath ligrecextra; inhibition
Bmp2 (Bone morphogenetic protein 2): listed by OmniPath ligrecextra; inhibition
Bmp4 (Bone morphogenetic protein 4): listed by OmniPath ligrecextra; inhibition
Bmp5 (Bone morphogenetic protein 5): listed by OmniPath ligrecextra; inhibition
Bmp6 (Bone morphogenetic protein 6): listed by OmniPath ligrecextra; inhibition
Bmp7 (Bone morphogenetic protein 7): listed by OmniPath ligrecextra; inhibition
Bmp8a (Bone morphogenetic protein 8A): listed by OmniPath ligrecextra; inhibition
Gdf1 (Embryonic growth/differentiation factor 1): listed by OmniPath ligrecextra; inhibition
Gdf3 (Growth/differentiation factor 3): listed by OmniPath ligrecextra; inhibition
Gdf5 (Growth/differentiation factor 5): listed by OmniPath ligrecextra; inhibition
Gdf6 (Growth/differentiation factor 6): listed by OmniPath ligrecextra; inhibition
Gdf7 (Growth/differentiation factor 7): listed by OmniPath ligrecextra; inhibition
Nodal (Nodal): listed by OmniPath ligrecextra; inhibition
Q91YU7: listed by OmniPath ligrecextra; inhibition
Tgfb1 (Transforming growth factor beta-1 proprotein): listed by OmniPath ligrecextra; inhibition
Tgfb2 (Transforming growth factor beta-2 proprotein): listed by OmniPath ligrecextra; inhibition